EXOSC9 (exosome component 9)
Signalling relations curated in SPIKE. Organism: Homo sapiens.

Interacts with: UBE2I (Y2H) [PMID 19549727]; DDX39B (Y2H) [PMID 14667819, 17145710]; EXOSC4 (Y2H) [PMID 15231747, 17145710]